Zotatifin, an eIF4A-Selective Inhibitor, Blocks Tumor Growth in Receptor Tyrosine Kinase Driven Tumors
Zotatifin, an eIF4A-Selective Inhibitor, Blocks Tumor Growth in Receptor Tyrosine Kinase Driven Tumors. Adina Gerson-Gurwitz, et al. Front Oncol. 2021;11:766298. PMC8663026, F6

Model for combination benefit of vertical inhibition of PI3K/AKT/eIF4F pathway. Combined downregulation of AKT activity, RTK expression/activation and cyclin D1-dependent proliferation is effective in treatment of RTK-driven tumors. Left, in untreated RTK-driven cancer cells, hyperactivation of eIF4A sustains expression of oncogenic RTKs and cyclin D1. Center, treatments targeted at PI3K/AKT inhibition are limited by relief of feedback loops that induce RTKs activation (). Right, combination of PI3K/AKT inhibitors with zotatifin reduce undesired RTK activation, while maintaining low AKT activity and low expression of oncogenic cyclin D1.
